The Mitochondrial Carrier (MC) Family (TC 2.A.29)

Transporter Classification Database family. Class 2: Electrochemical Potential-driven Transporters; subclass 2.A: Porters (uniporters, symporters, antiporters). Superfamily: Mitochondrial Carrier (MC) Superfamily.

Permeases of the MC family (the human SLC25 family) possess six transmembrane α-helical spanners. The proteins are of fairly uniform size of about 300 residues. They arose by tandem intragenic triplication in which a genetic element encoding two spanners gave rise to one encoding six spanners (Palmieri 2012; Wang et al. 2016). This event may have occurred less than 2 billion years ago when mitochondria first developed their specialized endosymbiotic functions within eukaryotic cells. Members of the family are found exclusively in eukaryotic organelles although they are nuclearly encoded. Most are found in mitochondria, but some are found in peroxisomes of animals, in hydrogenosomes of anaerobic fungi, and in amyloplasts of plants. Members of the MC family are functional and structural monomers although early reports indicated that they are dimers (Bamber et al., 2006, 2007). Many of them preferentially catalyze the exchange of one solute for another (antiport). Fifteen paralogues of the MC family are encoded within the genome of Saccharomyces cerevisiae. Fifty have been identified in humans. 58 in A. thaliana and 35 in S. cerevisiae. The functions of many of the human homologues are unknown, but most of the yeast homologues have been functionally identified. Functional aspects have been reviewed by Palmieri (2004), Palmieri et al. (2006) and Plamieri and Pierri (2010). Diseases caused by defects of mitochondrial carriers are reviewed by Palmieri et al. (2008) and by Gutiérrez-Aguilar and Baines 2013. Residues involved in substrate binding in the middle of the transporter and gating have been identified and analyzed (Monné et al. 2013). The physiology and pathology of MCs has been reviewed (Palmieri and Monné 2016). Several of the 53 human mitochondrial SLC25 carriers are associated with genetic diseases (Rochette et al. 2020). In fact, mitochondrial transporter expression patterns distinguish tumors from normal tissues and identify cancer subtypes with different survival and metabolism (Wohlrab et al. 2022). Abnormal energy metabolism in mitochondria can be related to symptomatic severity in nemaline myopathy and may constitute a contributor to phenotypic variability (Tinklenberg et al. 2023).

Members of the mitochondrial carrier family are involved in transporting keto acids, amino acids, nucleotides, inorganic ions and co-factors across the mitochondrial inner membrane. The transporters are thought to share the same structural fold, which consists of six trans-membrane alpha-helices and three matrix helices, arranged with threefold pseudo-symmetry. There are 53 MC homologues in humans. During the transport cycle two salt bridge networks on either side of the central cavity might regulate access to a single substrate binding site in an alternating fashion. In the case of proton-substrate symporters, the substrate binding sites contain negatively charged residues that are proposed to be involved in proton transport (Kunji and Robinson, 2010). Wang et al. 2016 haved reviewed the structures and transport mechanisms of these porters. Some of the residues in the charged residue positions of the PX[DE]XX[KR] motifs are important for reasons other than forming salt bridges, probably for playing specific roles related to the substrate interaction-mediated conformational changes leading to the M-gate opening/closing (Miniero et al. 2022). Several intron positions are present in numerous MC sequences at the same specific points, of which some are 3-fold symmetry related (Monné et al. 2023).

The high resolution 3-D structure of the human homologue, the bovine ATP/ADP antiporter (TC #2.A.29.1.1), has been solved by x-ray crystallography to 2.2 Å resolution (Pebay-Peyroula et al., 2003; Klingenberg et al., 2008). The carrier was crystalized in complexation with the inhibitor, carboxyatractyloside. The six TMSs (with the N- and C-termini normally facing the cytoplasmic side of the membrane and the three hairpin loops of the repeat sequences facing the matrix) form a compact barrel domain which shows a deep cone-shaped depression at the surface facing the intermembrane space. At its base was found the signature sequence of these nucleotide carriers (R R R M M M). The cavity has a maximal diameter of 20 Å and a depth of 30 Å. The fold of the three repeat elements is very similar. Each odd-numbered helix exhibits a sharp kink, due to a conserved prolyl residue located in the conserved P X(D/E) X X (K/R) motif, characteristic of all mitochondrial carriers. The even-numbered helices pass straight through the membrane without a kink. The structure reveals large hydrophilic surfaces in the interior of the conical pit, due to the weak hydrophobicities of these proteins. A positive electrostatic surface potential on the matrix side and at the bottom of the pit provides the force for anionic substrate binding. Two lipid molecules, both cardiolipin molecules, are tightly bound to the carrier.

The mitochondrial uncoupling protein 2 structure has been determined by NMR molecular fragment searching (Berardi et al., 2011). UCP2 closely resembles the bovine ADP/ATP carrier, but the relative orientations of the helical segments are different, resulting in a wider opening on the matrix side of the inner membrane. Nitroxide-labelled GDP binds inside the channel and seems to be closer to transmembrane helices 1-4 (Berardi et al., 2011). The expression patterns and functions of different UCP homologs have been reviewed (Monteiro et al. 2021). Mitochondrial uncoupling proteins UCP1 and UCP2 execute their mitochondrial uncoupling function through different molecular mechanisms. Non-shivering thermogenesis by UCP1 is mediated through a transmembrane dissipation of the proton motive force to create heat during sympathetic stimulation. UCP2, on the other hand, modulates through the interaction with methylated MICU1 (TC# 8.A.44.1.1) the permeability of the cristae junction, which acts as an isolator for the cristae-located mitochondrial membrane potential. Oflaz et al. 2023 discussed and compared the molecular mechanism of UCP1 in brown adipose tissue and UCP2 in aged and cancer non-excitable cells that contribute to mitochondrial uncoupling, and the synergistic effects of both UCPs with the mitochondrial Ca2+ uptake machinery.

The transport substrates of MC family members may bind to the bottom of the cavity, and translocation results in a transient transition from a 'pit' to a 'channel' conformation (Kunji and Robinson, 2006; Robinson and Kunji, 2006). The inhibitor, carboxyatractyloside, probably binds where ADP binds, in the pit on the outer surface, thus blocking the transport cycle. Another inhibitor, bongkrekic acid, is believed to stabilize a second conformation, with the pit facing the matrix. In this conformation, the inhibitor may bind to the ATP-binding site. Functional and structural roles for residues in the TMSs have been proposed (Cappello et al., 2006, 2007). The mitochondrial carrier signature, Px[D/E]xx[K/R], of carriers is probably involved both in the biogenesis and in the transport activity of these proteins (Zara et al., 2007). A homologue has been identified in the mimivirus genome and shown to be a transporter for dATP and dTTP (Monné et al., 2007). Diseases associated with mitochondrial disorders have been reviewed (Mourokh and Friedman 2024). The SLC25 family affects the immune microenvironment of cancer and has the potential to be predictive biomarkers for early diagnosis and prognosis of cancer (Liu et al. 2022).

One of the MC family members, the uncoupling protein, UCP1 (TC# 2.A.29.3.1), functions to dissipate the proton motive force, thereby generating heat. This protein has been shown to be capable of transporting fatty acids, long chain alkylsulfonates and chloride. It is believed to allow transport of protons down their electrochemical gradient in a cyclic, fatty acid-dependent process by first exporting fatty acyl anions and then allow the free diffusion of the protonated fatty acid across the bilayer into the mitochondrion. UNC1 is therfore probably an anion translocator that may not require that transport occurs by an antiport mechanism. The fatty acid behaves as a cycling protonophore (Garlid et al., 2000). UNC1 uses coenzyme Q (ubiquinone) as a cofactor (Echtay et al., 2000). Like many other MC family members, uncoupling proteins are found in the mitochondria of plants as well as animals. Various compounds such as the reactive aldehyde (produced under oxidative stress conditions), 4-hydroxy-2-nonenal, as well as trans-retinal and other 2-alkenals activate uncoupling via UCP1-3 (TC #2.A.29.3.1) as well as the ATP/ADP antiporter (TC #2.A.29.1.1) (Echtay et al., 2003).

Mitochondrial uncoupling protein 1 (UCP1) is responsible for nonshivering thermogenesis in brown adipose tissue (BAT). Upon activation by long-chain fatty acids (LCFAs), UCP1 increases the conductance of the inner mitochondrial membrane (IMM) to make BAT mitochondria generate heat rather than ATP. UCP1 transports H+. UCP1 is an LCFA anion/H+ symporter (Fedorenko et al. 2012), but the LCFA anions cannot dissociate from UCP1 due to hydrophobic interactions established by their hydrophobic tails, and UCP1 effectively operates as an H+ carrier activated by LCFA. A similar LCFA-dependent mechanism of transmembrane H+ transport may be employed by other UCP members and be responsible for mitochondrial uncoupling and regulation of metabolic efficiency in various organisms and tissues.

Mitochondrial transporters have 3 homologous repeats and a structure with pseudosymmetry. Each repeat is folded into 2 transmembrane α-helices linked by a short α-helix on the matrix side and contains the signature motif PX[DE]XX[RK]. The proline residues kink the odd-numbered transmembrane α-helices, and the charged residues form a salt-bridge network connecting the C-terminal ends of the transmembrane α-helices, closing the transporter on the matrix side. During the transport cycle, the carriers form states in which the substrate-binding state of the carrier is open to the mitochrondrial intermembrane space and matrix, respectively. According to the single binding center-gating pore mechanism, interconversion of the 2 conformational states via a transition intermediate leads to substrate translocation. In the cytoplasmic state, a central substrate-binding site has been identified by applying chemical and distance constraints to comparative models. The substrates bind to 3 major sites on the even-numbered α-helices, which are related by symmetry and located approximately in the middle of the membrane. Yeast ADP/ATP carriers function as monomers (Bamberg et al., 2007).

Residues that are important for the transport mechanism are likely to be symmetrical, whereas residues involved in substrate binding will be asymmetrical reflecting the asymmetry of the substrates. By scoring the symmetry of residues in the sequence repeats, Robinson et al. (2008) identified the substrate-binding sites and salt bridge networks that are important for transport. The symmetry analyses provides an assessment of the role of residues and provides clues to the chemical identities of substrates of uncharacterized transporters. Downy mildew (Peronospora belbahrii, Peronospora effusa, and Peronospora tabacina, which are specialized pathogens of basil, spinach, and tobacco, respectively)-causing plant pathogens are biotrophic oomycetes that transport essential nutrients from their hosts to grow. Gene transcripts encoding the ADP/ATP translocase and the mitochondrial phosphate carrier protein were the most abundant mRNAs detected in each Peronospora species (Johnson et al. 2023).

The mitochondrion is one of the defining characteristics of eukaryotic cells, and to date, no eukaryotic lineage has been shown to have lost mitochondria entirely. In certain anaerobic or microaerophilic lineages, however, the mitochondrion has become severely reduced; it lacks a genome and no longer synthesizes ATP. One example of such a reduced organelle, called the mitosome, is found in microsporidian parasites. Only a few mitosomal proteins are encoded in the complete genome of the microsporidian, Encephalitozoon cuniculi, no proteins of the mitochondrial carrier family were identified. However, the microsporidian, Antonospora locustae, has a protein that is heterologously targeted to mitochondria in Saccharomyces cerevisiae (Williams et al., 2008). The protein is phylogenetically allied to the NAD+ transporter of S. cerevisiae, but it has high specificity for ATP and ADP when expressed in E. coli. An ADP/ATP carrier may provide ATP for essential ATP-dependent mitosomal processes such as Hsp70-dependent protein import and export of iron-sulfur clusters to the cytosol.

BID, a proapoptotic BCL-2 family member, plays an essential role in the tumor necrosis factor alpha (TNF-alpha)/Fas death receptor pathway in vivo. Activation of the TNF-R1 receptor results in the cleavage of BID into truncated BID (tBID), which translocates to the mitochondria and induces the activation of BAX or BAK. In TNF-alpha-activated FL5.12 cells, tBID becomes part of a 45-kDa cross-linkable mitochondrial complex. Grinberg et al. (2005) described the biochemical purification of this complex and the identification of mitochondrial carrier homolog 2 (Mtch2; TC# 2.A.29.25.2) as part of this complex. Mtch2 is similar to members of the mitochondrial carrier family. Mtch2 is an integral outer membrane protein exposed on the surface of mitochondria. Mtch2 resides in a protein complex of ca. 185 kDa, and the addition of TNF-alpha to these cells leads to the recruitment of tBID and BAX to this complex. Thus, Mtch2 is a mitochondrial target of tBID. The Mtch2-resident complex probably participates in the mitochondrial apoptotic program (Grinberg et al., 2005; Gross, 2005).

The ADP/ATP carrier is electrogenic (electrophoretic), the GTP/GDP carrier is dependent on the pH gradient, the aspartate/glutamate carrier is dependent on both, and the oxoglutarate/malate carrier is independent of them (Monné and Palmieri 2014). The bovine ADP/ATP carrier consists of a six-transmembrane alpha-helix bundle with a pseudo-threefold symmetry and a closed matrix gate. By using this structure as a template in homology modeling, residues engaged in substrate binding and the formation of a cytoplasmic gate in MCs have been proposed. The functional importance of the residues of the binding site, the matrix, and the cytoplasmic gates is supported by transport activities of different MCs with single point mutations. Cumulative evidence has been used to postulate a general transport mechanism for MCs (Monné and Palmieri 2014).

The ER delivery of endogenous mitochondrial transmembrane proteins, especially those belonging to the SLC25A mitochondrial carrier family, is dependent on the guided entry of tail-anchored proteins (GET) complex. Without a functional GET pathway, non-imported mitochondrial proteins destined for the ER are alternatively sequestered into Hsp42-dependent protein foci. Loss of the GET pathway is detrimental to yeast cells experiencing mitochondrial import failure and prevents re-import of mitochondrial proteins from the ER via the ER-SURF pathway (Xiao et al. 2021).

Mitochondrial heat production is crucial for the maintenance of body temperature, regulation of the pace of metabolism, and prevention of oxidative damage. Mitochondria produce heat as the result of H+ leak across their inner membrane. Bertholet and Kirichok 2022 provided an assessment of the current field of mitochondrial H+ leak and thermogenesis, with a focus on the molecular mechanisms involved and regulation of uncoupling protein 1 and the ADP/ATP carrier, the two proteins that mediate mitochondrial H+ leak.

With 53 members, the SLC25 mitochondrial carriers (MCs) form the largest solute carrier family in humans (Kunji et al. 2025). They transport a wide variety of substrates across the mitochondrial inner membrane to generate chemical energy and to supply molecules and ions for growth and maintenance of cells. They are among the smallest transporters in nature, yet they translocate some of the largest molecules without proton leak. With one exception, they are monomeric and have an unusual three-fold pseudo-symmetric structure. These carriers also have a unique transport mechanism, which is facilitated by six structural elements, meaning that all transmembrane helices move separately, but in a co-ordinated way.

In addition, there are three functional elements that are an integral part of the alternating access mechanism, which opens and closes the carrier to the mitochondrial matrix or the intermembrane space. The first is a matrix gate, comprising the matrix salt bridge network and glutamine braces on transmembrane helices H1, H3 and H5. The second is a cytoplasmic gate, containing the cytoplasmic salt bridge network and tyrosine braces on transmembrane helices H2, H4 and H6. The third functional element is a single central substrate-binding site, the access to which is controlled by the opening and closing of the two gates in an alternating way. The electrostatic properties of the binding site facilitate the exchange of charged substrates across the inner membrane in the presence of a high membrane potential (Kunji et al. 2025).

The generalized transport reaction for carriers of the MC family is: S1 (out) + S2 (in) ⇌ S1 (in) + S2 (out)